MNXR109535: gamma-hexachlorocyclohexane chloride-lyase

Reaction: H(+) (MNXM1) + (3R,4S,5S,6R)-pentachlorocyclohexene (MNXM5995) + chloride (MNXM735978) = gamma-hexachlorocyclohexane (MNXM738885)
Mass and charge balanced.
EC numbers: 4.5.1; 4.5.1.-

The same reaction in each source database:
- KEGG R05386 (gamma-hexachlorocyclohexane chloride-lyase): Lindane <=> gamma-Pentachlorocyclohexene + Hydrochloric acid
- MetaCyc LINA1-RXN: gamma-hexachlorocyclohexane => gamma-pentachlorocyclohexene + chloride + H+
- Rhea 45480: gamma-hexachlorocyclohexane = (3R,4S,5S,6R)-pentachlorocyclohexene + chloride + H(+)
- ModelSEED rxn03687 (gamma-hexachlorocyclohexane chloride-lyase; R05386; gamma-Hexachlorocyclohexane chloride-lyase): Benzene hexachloride = H+ + Cl- + gamma-Pentachlorocyclohexene
- ModelSEED rxn20036 (LINA1-RXN.p; gamma-Hexachlorocyclohexane chloride-lyase; gamma-hexachlorocyclohexane chloride-lyase): Benzene hexachloride = H+ + Cl- + gamma-Pentachlorocyclohexene
